EC 3.2.1.21: beta-glucosidase (BRENDA) (part 2 of 32)
Reaction: Hydrolysis of terminal, non-reducing beta-D-glucosyl residues with release of beta-D-glucose

Protein in Homo sapiens: studied in [LaMarco 1985, Maret 1983, Wiseman 1982, Daniels 1981, Meisler 1975, Berrin 2003, Berrin 2002, Fleury 2007, Li 2014]; healthy humans and Gaucher's disease patients [Michelin 2004, Michelin 2005]; GBA3 (Q9H227) [Tribolo 2007, Noguchi 2008]
Reaction and mechanism in Homo sapiens: celloheptaose + 6 H2O = 7 beta-D-glucose (the two catalytic glutamate residues are located on strand 4, the acid/base Glu165, and on strand 7,the nucleophile Glu373) [Tribolo 2007]; celloheptaose + 6 H2O = 7 beta-D-glucose (double replacement mechanism, retaining the configuration. A water molecule may be involved in the stabilization of transition states through a sugar 2-hydroxyl oxygen) [Noguchi 2008]
Natural substrates and products in Homo sapiens: 4-O-beta-D-glucopyranosyl-D-glucose + H2O -> beta-D-glucose + D-glucose (cellobiose) [Wiseman 1982]; glucosyl ceramide + H2O -> sphingosine + fatty acid + beta-D-glucose (involved in normal catabolism of glucosyl ceramides) [Wiseman 1982]; apigenin-7-beta-glucopyranoside + H2O -> apigenin + beta-D-glucose [Berrin 2003]; daidzein 7-O-beta-D-glucopyranoside + H2O -> daidzein + beta-D-glucose [Berrin 2003]; eriodicytol-7-beta-D-glucopyranoside + H2O -> eriodicytol + beta-D-glucose [Berrin 2003]; luteolin-4'-beta-glucopyranoside + H2O -> luteolin + beta-D-glucose [Berrin 2003]; luteolin-7-beta-glucopyranoside + H2O -> luteolin + beta-D-glucose [Berrin 2003]; naringenin-7-beta-glucopyranoside + H2O -> naringenin + beta-D-glucose [Berrin 2003]; quercetin 4'-O-beta-D-glucopyranoside + H2O -> quercetin + beta-D-glucose [Berrin 2003]; quercetin 7-O-beta-D-glucopyranoside + H2O -> quercetin + beta-D-glucose [Berrin 2003]; enzyme deficiency causes the Gaucher's disease, the enzyme participates in degradation of glycosphingolipids [Michelin 2004, Michelin 2005]
Substrates and products in Homo sapiens: 4-methylumbelliferyl-beta-D-arabinopyranoside + H2O -> 4-methylumbelliferone + beta-D-arabinopyranose [LaMarco 1985]; 4-methylumbelliferyl-beta-D-galactopyranoside + H2O -> 4-methylumbelliferone + beta-D-galactopyranose [LaMarco 1985, Daniels 1981, Meisler 1975]; 4-methylumbelliferyl-beta-D-glucoside + H2O -> 4-methylumbelliferone + beta-D-glucose (presence of sphingolipid binding site, possible role in glycosphingolipid metabolism) [LaMarco 1985]; 4-methylumbelliferyl-beta-D-xylopyranoside + H2O -> 4-methylumbelliferone + beta-D-xylopyranose [LaMarco 1985, Daniels 1981]; 4-methylumbelliferyl-beta-D-glucoside + H2O -> 4-methylumbelliferone + beta-D-glucose [Maret 1983, Daniels 1981, Meisler 1975]; 4-nitrophenyl beta-D-glucopyranoside + H2O -> 4-nitrophenol + D-glucopyranose [Wiseman 1982, Meisler 1975, Li 2014]; methyl-beta-D-glucoside + H2O -> beta-D-glucose + methanol [Wiseman 1982]; 17beta-estradiol 17-beta-D-glucoside + H2O -> beta-D-glucose + 17beta-estradiol [Daniels 1981]; 17beta-estradiol-3'-beta-D-glucoside + H2O -> beta-D-glucose + 17beta-estradiol (poor activity) [Daniels 1981]; 2,4-dinitrophenyl-beta-D-galactoside + H2O -> 2,4-dinitrophenol + beta-D-galactose [Daniels 1981]; 2-nitrophenyl beta-D-glucopyranoside + H2O -> 2-nitrophenol + D-glucopyranose [Daniels 1981]; 2-nitrophenyl-alpha-L-arabinoside + H2O -> 2-nitrophenol + alpha-L-arabinose (very low activity) [Daniels 1981]; 4-methylumbelliferyl alpha-L-arabinoside + H2O -> 4-methylumbelliferone + alpha-L-arabinose [Daniels 1981]; 4-methylumbelliferyl beta-D-fucoside + H2O -> 4-methylumbelliferone + beta-D-fucose [Daniels 1981]; 4-nitrophenyl beta-D-galactoside + H2O -> 4-nitrophenol + beta-D-galactose [Daniels 1981, Meisler 1975]; estrone-3-beta-D-glucoside + H2O -> beta-D-glucose + estrone (poor activity) [Daniels 1981]; lactobionic acid + H2O -> ? (very low activity) [Daniels 1981]; phenylethyl-beta-D-galactoside + H2O -> phenylethanol + beta-D-galactose (very poor substrate) [Daniels 1981]; p-nitrophenyl-beta-D-arabinopyranoside + H2O -> p-nitrophenol + beta-D-arabinose [Berrin 2003]; p-nitrophenyl-beta-D-fucopyranoside + H2O -> p-nitrophenol + beta-D-fucose [Berrin 2003, Berrin 2002]; p-nitrophenyl-beta-D-galactopyranoside + H2O -> p-nitrophenol + beta-D-galactose [Berrin 2003, Berrin 2002]; p-nitrophenyl-beta-D-glucopyranoside + H2O -> p-nitrophenol + beta-D-glucose [Berrin 2003, Berrin 2002]; apigenin-beta-D-glucopyranoside + H2O -> apigenin + beta-D-glucose [Berrin 2002]
Substrates and products in Homo sapiens: daidzein 7-O-(6-O-malonyl-beta-D-glucoside) + H2O -> daidzein + 6-O-malonyl-beta-D-glucopyranose [Berrin 2002]; daidzein-7-beta-D-glucopyranoside + H2O -> daidzein + beta-d-glucose [Berrin 2002]; eriodictyol-7-beta-D-glucopyranoside + H2O -> eriodictyol + D-glucose [Berrin 2002]; genistein-7-beta-D-glucopyranoside + H2O -> genistein + beta-D-glucose [Berrin 2002]; luteolin-3',7-dibeta-D-glucopyranoside + H2O -> luteolin + beta-D-glucose [Berrin 2002]; luteolin-4'-beta-D-glucopyranoside + H2O -> luteolin + beta-D-glucose [Berrin 2002]; luteolin-7-beta-D-glucopyranoside + H2O -> luteolin + beta-D-glucose [Berrin 2002]; naringenin-7-beta-D-glucopyranoside + H2O -> naringenin + beta-D-glucose [Berrin 2002]; p-nitrophenyl-alpha-L-arabinopyranoside + H2O -> p-nitrophenol + alpha-L-arabinose [Berrin 2002]; p-nitrophenyl-beta-D-xylopyranoside + H2O -> p-nitrophenol + beta-D-xylose [Berrin 2002]; p-nitrophenyl-beta-L-arabinopyranoside + H2O -> p-nitrophenol + beta-L-arabinose [Berrin 2002]; quercetin 3,4'-O-di-beta-D-glucopyranoside + H2O -> quercetin + 2 beta-D-glucose [Berrin 2002]; quercetin 4'-O-beta-D-glucopyranoside + H2O -> quercetin + beta-D-glucose [Berrin 2002]; quercetin 7-O-beta-D-glucopyranoside + H2O -> quercetin + beta-D-glucose [Berrin 2002]; 4-methylumbelliferyl beta-D-glucoside + H2O -> 4-methylumbelliferol + beta-D-glucose [Michelin 2004, Michelin 2005]; 4-nitrophenyl beta-D-fucopyranoside + H2O -> 4-nitrophenol + beta-D-fucose [Tribolo 2007]; 4-nitrophenyl beta-D-galactopyranoside + H2O -> 4-nitrophenol + beta-D-galactose [Tribolo 2007]; 4-nitrophenyl beta-D-glucopyranoside + H2O -> 4-nitrophenol + beta-D-glucose [Tribolo 2007, Noguchi 2008]; 4-nitrophenyl beta-L-arabinopyranoside + H2O -> 4-nitrophenol + beta-L-arabinopyranose [Tribolo 2007]; 4-nitrophenyl-alpha-L-arabinopyranoside + H2O -> 4-nitrophenol + alpha-L-arabinose [Tribolo 2007]; apigenin-7-O-beta-D-glucoside + H2O -> apigenin + beta-D-glucose (high activity) [Tribolo 2007]; the human cytosolic beta-glucosidase is a xenobiotic-metabolizing enzyme that hydrolyses certain flavonoid glucosides, with specificity depending on the aglycone moiety, the type of sugar and the linkage between them, substrate specificity, overview [Tribolo 2007]; quercetin 4'-O-beta-D-glucopyranoside + H2O -> quercetin + beta-D-glucose (best substrate, homology modelling revealed that hydrophobic interactions dominate the binding of the aglycone moiety, Val168, Trp345, Phe225, Phe179, Phe334 and Phe433 are especially important in determining substrate specificity) [Tribolo 2007]
Substrates and products in Homo sapiens: quercetin 7-O-beta-D-glucopyranoside + H2O -> quercetin + beta-D-glucose (high activity) [Tribolo 2007]; 4-methylumbelliferyl-beta-D-glucopyranoside + H2O -> 4-methylumbelliferol + beta-D-glucose [Fleury 2007]
Activators (+) in Homo sapiens: Gaucher spleen heat-stable factor (15fold increase for hydrolysis of 17beta-estradiol-17'-beta-D-glucoside) [Daniels 1981]
Inhibitors (-) in Homo sapiens: galactosylsphingosine (mixed-type inhibition, substrate-dependent) [LaMarco 1985]; 4-aminothiophenyl-beta-D-xyloside (25% inhibition at 3 mM) [Maret 1983]; 4-nitrophenyl-beta-D-galactopyranoside (25% inhibition at 3 mM) [Maret 1983]; 4-nitrophenyl-beta-D-glucopyranoside (45% inhibition at 3 mM) [Maret 1983]; 4-nitrophenyl-beta-D-mannopyranoside (94% inhibition at 3 mM) [Maret 1983]; 4-nitrophenyl-beta-D-xyloside (80% inhibition at 3 mM) [Maret 1983]; 4-nitrothiophenyl beta-D-galactopyranoside (30% inhibition at 3 mM) [Maret 1983]; 4-nitrothiophenyl beta-D-glucopyranoside (20% inhibition at 3 mM) [Maret 1983]; cetyltrimethyl-ammoniumbromide (complete inhibition at 27 mM) [Maret 1983]; D-glucono-1,4-lactone (10% inhibition at 3 mM) [Maret 1983]; D-glucono-1,5-lactone (90% inhibition at 3 mM) [Maret 1983]; delta-valerolactone (30% inhibition at 3 mM) [Maret 1983]; m-nitrophenyl-beta-D-galactopyranoside (17% inhibition at 3 mM) [Maret 1983]; taurocholic acid (90% inhibition at 18 mM) [Maret 1983]; beta-D-glucose [Wiseman 1982]; 1,6-hexane diamine (23.9% inhibition at 10 mM) [Daniels 1981]; D-glucono-1,5-lactone (87.5% inhibition at 10 mM) [Daniels 1981]; D-gluconylhydrazide (31.8% inhibition at 10 mM) [Daniels 1981]; N-(6-aminohexyl)-D-gluconamide (13.4% inhibition at 10 mM) [Daniels 1981]; sodium taurocholate (58% inhibition at 1.2%) [Daniels 1981]; N-Bromoacetyl-beta-D-galactosylamine (inhibition of the glucosidase- and galactosidase-activities only above pH 8.0) [Meisler 1975]; 2,4-dinitrophenyl-2-fluoro-2-deoxy-beta-D-glucopyranoside (0.001 mM, 64% inhibition after 30 min incubation) [Berrin 2002]; 7-(N-benzoyl)-cyclophellitol aziridine [Li 2014]; 7-(N-butylsulfonyl)-cyclophellitol aziridine [Li 2014]; 7-(N-pentoyl)-cyclophellitol aziridine [Li 2014]; 7-pentylcyclophellitol aziridine [Li 2014]; cyclophellitol (potent inhibitor) [Li 2014]; cyclophellitol aziridine [Li 2014]; cyclophellitol thiirane [Li 2014]
IC50 in Homo sapiens: 0.000017 mM for 7-pentylcyclophellitol aziridine (isoform GBA, in 150 mM McIlvaine buffer, pH 5.2, at 37°C) [Li 2014]; 0.000055 mM for 7-(N-benzoyl)-cyclophellitol aziridine (isoform GBA2, in 150 mM McIlvaine buffer, pH 5.8, at 37°C) [Li 2014]; 0.00007 mM for 7-(N-pentoyl)-cyclophellitol aziridine (isoform GBA, in 150 mM McIlvaine buffer, pH 5.2, at 37°C) [Li 2014]; 0.0002 mM for 7-(N-pentoyl)-cyclophellitol aziridine (isoform GBA2, in 150 mM McIlvaine buffer, pH 5.8, at 37°C) [Li 2014]; 0.0003 mM for 7-(N-butylsulfonyl)-cyclophellitol aziridine (isoform GBA3, in 150 mM McIlvaine buffer, pH 6.0, at 37°C) [Li 2014]; 0.0003 mM for 7-(N-butylsulfonyl)-cyclophellitol aziridine (isoform GBA2, in 150 mM McIlvaine buffer, pH 5.8, at 37°C) [Li 2014]; 0.00035 mM for cyclophellitol (isoform GBA, in 150 mM McIlvaine buffer, pH 5.2, at 37°C) [Li 2014]; 0.0004 mM for cyclophellitol aziridine (isoform GBA2, in 150 mM McIlvaine buffer, pH 5.8, at 37°C) [Li 2014]; 0.0005 mM for 7-(N-pentoyl)-cyclophellitol aziridine (isoform GBA3, in 150 mM McIlvaine buffer, pH 6.0, at 37°C) [Li 2014]; 0.0005 mM for cyclophellitol aziridine (isoform GBA, in 150 mM McIlvaine buffer, pH 5.2, at 37°C) [Li 2014]; 0.0007 mM for 7-pentylcyclophellitol aziridine (isoform GBA3, in 150 mM McIlvaine buffer, pH 6.0, at 37°C) [Li 2014]; 0.0007 mM for 7-pentylcyclophellitol aziridine (isoform GBA2, in 150 mM McIlvaine buffer, pH 5.8, at 37°C) [Li 2014]; 0.0014 mM for 7-(N-benzoyl)-cyclophellitol aziridine (isoform GBA, in 150 mM McIlvaine buffer, pH 5.2, at 37°C) [Li 2014]; 0.002 mM for cyclophellitol (isoform GBA2, in 150 mM McIlvaine buffer, pH 5.8, at 37°C) [Li 2014]; 0.0025 mM for 7-(N-butylsulfonyl)-cyclophellitol aziridine (isoform GBA, in 150 mM McIlvaine buffer, pH 5.2, at 37°C) [Li 2014]; 0.02 mM for 7-(N-benzoyl)-cyclophellitol aziridine (isoform GBA3, in 150 mM McIlvaine buffer, pH 6.0, at 37°C) [Li 2014]; 0.1 mM for cyclophellitol (IC50 above 0.1 mM, isoform GBA3, in 150 mM McIlvaine buffer, pH 6.0, at 37°C) [Li 2014]; 0.1 mM for cyclophellitol aziridine (IC50 above 0.1 mM, isoform GBA3, in 150 mM McIlvaine buffer, pH 6.0, at 37°C) [Li 2014]; 0.1 mM for cyclophellitol thiirane (IC50 above 0.1 mM, GBA3, in 150 mM McIlvaine buffer, pH 6.0, at 37°C) [Li 2014]; 0.1 mM for cyclophellitol thiirane (IC50 above 0.1 mM, isoform GBA, in 150 mM McIlvaine buffer, pH 5.2, at 37°C) [Li 2014]; 0.1 mM for cyclophellitol thiirane (IC50 above 0.1 mM, isoform GBA2, in 150 mM McIlvaine buffer, pH 5.8, at 37°C) [Li 2014]
KM in Homo sapiens: 0.02 mM for 4-methylumbelliferyl-beta-D-arabinopyranoside [LaMarco 1985]; 0.06 mM for 4-methylumbelliferyl-beta-D-glucopyranoside [LaMarco 1985]; 0.08 mM for 4-methylumbelliferyl-beta-D-xylopyranoside [LaMarco 1985]; 0.15 mM for 4-methylumbelliferyl-beta-D-galactopyranoside [LaMarco 1985]; 0.1 mM for 4-methylumbelliferyl-beta-D-glucoside [Maret 1983]; 0.034 mM for 4-methylumbelliferyl beta-D-fucoside [Daniels 1981]; 0.062 mM for 4-methylumbelliferyl-beta-D-glucoside [Daniels 1981]; 0.1 mM for 4-methylumbelliferyl alpha-L-arabinoside [Daniels 1981]; 0.14 mM for 4-methylumbelliferyl-beta-D-galactoside [Daniels 1981]; 0.34 mM for 4-methylumbelliferyl-beta-D-xyloside [Daniels 1981]; 0.37 mM for p-nitrophenyl-beta-D-fucopyranoside (50°C, pH 6.5) [Berrin 2003]; 0.57 mM for p-nitrophenyl-beta-D-arabinopyranoside (50°C, pH 6.5) [Berrin 2003]; 1.76 mM for p-nitrophenyl-beta-D-glucopyranoside (50°C, pH 6.5) [Berrin 2003]; 3.14 mM for p-nitrophenyl-beta-D-galactopyranoside (50°C, pH 6.5) [Berrin 2003]; 10 mM for luteolin-4'-beta-D-glucopyranoside (50°C, pH 6.5) [Berrin 2003]; 31.8 mM for quercetin-4'-beta-D-glucopyranoside (50°C, pH 6.5) [Berrin 2003]; 42.2 mM for quercetin-7-beta-D-glucopyranoside (50°C, pH 6.5) [Berrin 2003]; 50 mM for luteolin-7-beta-D-glucopyranoside (50°C, pH 6.5) [Berrin 2003]; 118 mM for daidzein 7-O-beta-D-glucopyranoside (50°C, pH 6.5) [Berrin 2003]; 253 mM for eriodictyol-7-beta-D-glucopyranoside (50°C, pH 6.5) [Berrin 2003]; 432 mM for naringenin-7-beta-D-glucopyranoside (50°C, pH 6.5) [Berrin 2003]; 0.01 mM for luteolin-4'-beta-D-glucopyranoside (37°C, pH 6.5) [Berrin 2002]; 0.022 mM for apigenin-7-beta-D-glucopyranoside (37°C, pH 6.5) [Berrin 2002]; 0.032 mM for quercetin-4'-beta-D-glucopyranoside (37°C, pH 6.5) [Berrin 2002]; 0.035 mM for genistein-7-beta-D-glucopyranoside (37°C, pH 6.5) [Berrin 2002]; 0.042 mM for quercetin-7-beta-D-glucopyranoside (37°C, pH 6.5) [Berrin 2002]; 0.05 mM for luteolin-7-beta-D-glucopyranoside (37°C, pH 6.5) [Berrin 2002]; 0.12 mM for daidzein-7-beta-D-glucopyranoside (37°C, pH 6.5) [Berrin 2002]; 0.25 mM for eriodictyol-7-beta-D-glucopyranoside (37°C, pH 6.5) [Berrin 2002]; 0.274 mM for quercetin-3,4'-di-beta-D-glucopyranoside (37°C, pH 6.5) [Berrin 2002]; 0.37 mM for p-nitrophenyl-beta-D-fucopyranoside (37°C, pH 6.5) [Berrin 2002]; 0.43 mM for naringenin-7-beta-D-glucopyranoside (37°C, pH 6.5) [Berrin 2002]; 0.57 mM for p-nitrophenyl-alpha-L-arabinopyranoside (37°C, pH 6.5) [Berrin 2002]
KM in Homo sapiens: 1.58 mM for p-nitrophenyl-beta-D-xylopyranoside (37°C, pH 6.5) [Berrin 2002]; 1.76 mM for p-nitrophenyl-beta-D-glucopyranoside (37°C, pH 6.5) [Berrin 2002]; 3.14 mM for p-nitrophenyl-beta-D-galactopyranoside (37°C, pH 6.5) [Berrin 2002]; 3.2 mM for daidzein 7-O-(6''-O-beta-D-malonyl-beta-D-glucoside) (37°C, pH 6.5) [Berrin 2002]; 52.6 mM for p-nitrophenyl-beta-L-arabinopyranoside (37°C, pH 6.5) [Berrin 2002]; 3.64 mM for 4-methylumbelliferyl beta-D-glucoside (pH 5.4, 37°C, Gaucher's disease enzyme from leukocytes) [Michelin 2004]; 4.13 mM for 4-methylumbelliferyl beta-D-glucoside (pH 5.4, 37°C, healthy human enzyme from leukocytes) [Michelin 2004]; 6.18 mM for 4-methylumbelliferyl beta-D-glucoside (pH 5.4, 37°C, healthy human enzyme from fibroblasts) [Michelin 2004]; 2.97 mM for 4-methylumbelliferyl beta-D-glucoside (pH 5.5, 37°C, mutant N370S/L444P, Gaucher's disease patient) [Michelin 2005]; 6.04 mM for 4-methylumbelliferyl beta-D-glucoside (pH 5.5, 37°C, wild-type enzyme) [Michelin 2005]; 7.18 mM for 4-methylumbelliferyl beta-D-glucoside (pH 5.5, 37°C, mutant N370S, heterozygote) [Michelin 2005]; 12.37 mM for 4-methylumbelliferyl beta-D-glucoside (pH 5.5, 37°C, mutant N370S/N370S, Gaucher's disease patient) [Michelin 2005]; 12.4 mM for 4-methylumbelliferyl beta-D-glucoside (pH 5.5, 37°C, mutant L444P, heterozygote) [Michelin 2005]; 18.43 mM for 4-methylumbelliferyl beta-D-glucoside (pH 5.5, 37°C, mutant N370S and deletion mutation, Gaucher's disease patient) [Michelin 2005]; 37.2 mM for 4-methylumbelliferyl beta-D-glucoside (pH 5.5, 37°C, mutant D409H, heterozygote) [Michelin 2005]; kinetics of wild-type and mutant enzymes, overview [Tribolo 2007]; 0.12 mM for 4-nitrophenyl-beta-D-fucopyranoside (recombinant wild-type enzyme) [Tribolo 2007]; 0.19 mM for 4-nitrophenyl-alpha-L-arabino-pyranoside (recombinant wild-type enzyme) [Tribolo 2007]; 0.38 mM for 4-nitrophenyl-beta-D-glucopyranoside (recombinant wild-type enzyme) [Tribolo 2007]; 0.9 mM for 4-nitrophenyl-beta-D-galactopyranoside (recombinant wild-type enzyme) [Tribolo 2007]; 5.1 mM for 4-nitrophenyl beta-L-arabinopyranoside (recombinant wild-type enzyme) [Tribolo 2007]; 18.4 mM for apigenin-7-O-beta-D-glucoside (recombinant wild-type enzyme) [Tribolo 2007]; 30.2 mM for quercetin-4'-O-beta-D-glucoside (recombinant wild-type enzyme) [Tribolo 2007]; 36.1 mM for quercetin-7-O-beta-D-glucoside (recombinant wild-type enzyme) [Tribolo 2007]; 122 mM for eriodictyol-7-glucoside (recombinant wild-type enzyme) [Tribolo 2007]
KM in Homo sapiens: 148 mM for naringenin-7-glucoside (recombinant wild-type enzyme) [Tribolo 2007]; 0.032 mM for 4-methylumbelliferyl-beta-D-glucopyranoside (pH 7.0, recombinant enzyme) [Fleury 2007]
kcat in Homo sapiens: 0.69 s-1 for quercetin-7-beta-D-glucopyranoside (50°C, pH 6.5) [Berrin 2003]; 1.08 s-1 for quercetin-4'-beta-D-glucopyranoside (50°C, pH 6.5) [Berrin 2003]; 1.17 s-1 for luteolin-4'-beta-D-glucopyranoside (50°C, pH 6.5) [Berrin 2003]; 1.26 s-1 for eriodictyol-7-beta-D-glucopyranoside (50°C, pH 6.5) [Berrin 2003]; 2.6 s-1 for naringenin-7-beta-D-glucopyranoside (50°C, pH 6.5) [Berrin 2003]; 3.05 s-1 for luteolin-7-beta-D-glucopyranoside (50°C, pH 6.5) [Berrin 2003]; 3.55 s-1 for daidzein 7-O-beta-D-glucopyranoside (50°C, pH 6.5) [Berrin 2003]; 6 s-1 for p-nitrophenyl-beta-D-arabinopyranoside (50°C, pH 6.5) [Berrin 2003]; 10.7 s-1 for p-nitrophenyl-beta-D-fucopyranoside (50°C, pH 6.5) [Berrin 2003]; 12.1 s-1 for p-nitrophenyl-beta-D-glucopyranoside (50°C, pH 6.5) [Berrin 2003]; 17.6 s-1 for p-nitrophenyl-beta-D-galactopyranoside (50°C, pH 6.5) [Berrin 2003]; 0.24 s-1 for daidzein 7-O-(6''-O-beta-D-malonyl-beta-D-glucoside) (37°C, pH 6.5) [Berrin 2002]; 0.3 s-1 for quercetin-3,4'-di-beta-D-glucopyranoside (37°C, pH 6.5) [Berrin 2002]; 0.66 s-1 for p-nitrophenyl-beta-L-arabinopyranoside (37°C, pH 6.5) [Berrin 2002]; 0.69 s-1 for quercetin-7-beta-D-glucopyranoside (37°C, pH 6.5) [Berrin 2002]; 0.75 s-1 for p-nitrophenyl-beta-D-xylopyranoside (37°C, pH 6.5) [Berrin 2002]; 1.08 s-1 for quercetin-4'-beta-D-glucopyranoside (37°C, pH 6.5) [Berrin 2002]; 1.17 s-1 for luteolin-4'-beta-D-glucopyranoside (37°C, pH 6.5) [Berrin 2002]; 1.26 s-1 for eriodictyol-7-beta-D-glucopyranoside (37°C, pH 6.5) [Berrin 2002]; 1.53 s-1 for genistein-7-beta-D-glucopyranoside (37°C, pH 6.5) [Berrin 2002]; 1.53 s-1 for apigenin-7-beta-D-glucopyranoside (37°C, pH 6.5) [Berrin 2002]; 2.6 s-1 for naringenin-7-beta-D-glucopyranoside (37°C, pH 6.5) [Berrin 2002]; 3.05 s-1 for luteolin-7-beta-D-glucopyranoside (37°C, pH 6.5) [Berrin 2002]; 3.55 s-1 for daidzein-7-beta-D-glucopyranoside (37°C, pH 6.5) [Berrin 2002]; 5.97 s-1 for p-nitrophenyl-alpha-L-arabinopyranoside (37°C, pH 6.5) [Berrin 2002]; 10.7 s-1 for p-nitrophenyl-beta-D-fucopyranoside (37°C, pH 6.5) [Berrin 2002]; 12.1 s-1 for p-nitrophenyl-beta-D-glucopyranoside (37°C, pH 6.5) [Berrin 2002]; 17.6 s-1 for p-nitrophenyl-beta-D-galactopyranoside (37°C, pH 6.5) [Berrin 2002]; 0.29 s-1 for 4-nitrophenyl beta-L-arabinopyranoside (recombinant wild-type enzyme) [Tribolo 2007]; 0.6 s-1 for quercetin-7-O-beta-D-glucoside (recombinant wild-type enzyme) [Tribolo 2007]; 0.73 s-1 for eriodictyol-7-glucoside (recombinant wild-type enzyme) [Tribolo 2007]
kcat in Homo sapiens: 0.77 s-1 for apigenin-7-O-beta-D-glucoside (recombinant wild-type enzyme) [Tribolo 2007]; 1.4 s-1 for naringenin-7-glucoside (recombinant wild-type enzyme) [Tribolo 2007]; 1.5 s-1 for quercetin-4'-O-beta-D-glucoside (recombinant wild-type enzyme) [Tribolo 2007]; 1.88 s-1 for 4-nitrophenyl-alpha-L-arabino-pyranoside (recombinant wild-type enzyme) [Tribolo 2007]; 3.12 s-1 for 4-nitrophenyl-beta-D-glucopyranoside (recombinant wild-type enzyme) [Tribolo 2007]; 3.13 s-1 for 4-nitrophenyl-beta-D-fucopyranoside (recombinant wild-type enzyme) [Tribolo 2007]; 5.53 s-1 for 4-nitrophenyl-beta-D-galactopyranoside (recombinant wild-type enzyme) [Tribolo 2007]
Specific activity in Homo sapiens: 7.87 µmol/min/mg [LaMarco 1985]; 7.08 µmol/min/mg [Daniels 1981]; 10 µmol/min/mg (recombinant CBG, hydrolysis of 4-nitrophenyl-beta-D-glucopyranoside) [Berrin 2002]; 12.8 µmol/min/mg (native CBG, hydrolysis of 4-nitrophenyl-beta-D-glucopyranoside) [Berrin 2002]; 0.000007-0.000043 µmol/min/mg (mutant enzymes of GD patients) [Michelin 2005]; 0.000063-0.00018 µmol/min/mg (obligated GD heterozygotes) [Michelin 2005]; 0.0001-0.0005 µmol/min/mg (wild-type enzyme) [Michelin 2005]; substrate specificity of wild-type and mutant enzymes, overview [Tribolo 2007]; 2.1 µmol/min/mg (purified enzyme, substrate 4-nitrophenyl-alpha-L-arabinoopyranoside, recombinant wild-type enzyme) [Tribolo 2007]; 3.5 µmol/min/mg (purified enzyme, substrate 4-nitrophenyl-beta-D-glucopyranoside, recombinant wild-type enzyme) [Tribolo 2007]; 3.6 µmol/min/mg (purified enzyme, substrate 4-nitrophenyl-beta-D-fucopyranoside, recombinant wild-type enzyme) [Tribolo 2007]; 5.7 µmol/min/mg (purified enzyme, substrate 4-nitrophenyl-beta-D-galactopyranoside, recombinant wild-type enzyme) [Tribolo 2007]; 41.8 µmol/min/mg (purified enzyme, substrate apigenin-7-glucoside, recombinant wild-type enzyme) [Tribolo 2007]; 49.7 µmol/min/mg (purified enzyme, substrate quercetin-4'-glucoside, recombinant wild-type enzyme) [Tribolo 2007]; 1.97 µmol/min/mg (purified recombinant His-tagged enzyme, pH 5.7) [Fleury 2007]; 2.62 µmol/min/mg (purified recombinant His-tagged enzyme, pH 7.0) [Fleury 2007]
Localisation in Homo sapiens: cytosol [LaMarco 1985, Daniels 1981, Berrin 2003, Berrin 2002, Tribolo 2007, Fleury 2007, Noguchi 2008]; lysosome [Wiseman 1982, Michelin 2004, Michelin 2005]
Source tissue in Homo sapiens: liver [LaMarco 1985, Meisler 1975, Berrin 2003, Berrin 2002]; spleen [Maret 1983, Berrin 2003]; reticuloendothelial system [Wiseman 1982]; liver (from type 1 Gaucher disease) [Daniels 1981]; intestine [Berrin 2003]; kidney [Berrin 2003]; fibroblast (from healthy humans and Gaucher's disease patients) [Michelin 2004]; leukocyte (from healthy humans and Gaucher's disease patients) [Michelin 2004, Michelin 2005]
Variants in Homo sapiens: F225S (0.65% of wild-type specific activity with p-nitrophenyl-beta-D-glucopyranoside) [Berrin 2003]; V168Y (12% of wild-type specific activity with p-nitrophenyl-beta-D-glucopyranoside) [Berrin 2003]; Y308A (0.3% of wild-type specific activity with p-nitrophenyl-beta-D-glucopyranoside) [Berrin 2003]; Y308F (6% of wild-type specific activity with p-nitrophenyl-beta-D-glucopyranoside) [Berrin 2003]; D409H (naturally occurring mutation involved in Gaucher's disease development with reduced enzyme activity, obligated GD heterozygotes) [Michelin 2005]; L444P (naturally occurring mutation involved in Gaucher's disease development with reduced enzyme activity, obligated GD heterozygotes) [Michelin 2005]; naturally occurring deletion mutantions involved in Gaucher's disease development with reduced enzyme activity [Michelin 2005]; N370S (naturally occurring mutation involved in Gaucher's disease development with reduced enzyme activity, obligated GD heterozygotes, and homozygote GD patients) [Michelin 2005]; N370S/D409H (naturally occurring mutation involved in Gaucher's disease development with reduced enzyme activity, homozygote GD patients) [Michelin 2005]; N370S/L444P (naturally occurring mutation involved in Gaucher's disease development with reduced enzyme activity, homozygote GD patients) [Michelin 2005]; M172L (site-directed mutagenesis, the mutant shows reduced activity compared to the wild-type enzyme, and altered substrate specificity) [Tribolo 2007]; Q307N (site-directed mutagenesis, the mutant shows reduced activity compared to the wild-type enzyme, and altered substrate specificity) [Tribolo 2007]; W345A (site-directed mutagenesis, almost inactive mutant) [Tribolo 2007]; W345M (site-directed mutagenesis, the mutant shows reduced activity compared to the wild-type enzyme, and altered substrate specificity) [Tribolo 2007]; E165P (crystallization data of covalent intermediate with substrate, in which glucose is bound to nucleophile E373) [Noguchi 2008]
Subunits in Homo sapiens: monomer (1 * 53000, SDS-PAGE) [Daniels 1981, Berrin 2003]; monomer (1 * 51900, SDS-PAGE) [Berrin 2002]; monomer (1 * 53000, SDS-PAGE, recombinant CBG) [Berrin 2002]; the main-chain fold of the enzyme belongs to the (beta/alpha)8 barrel structure, the active site is located at the bottom of a pocket formed by large surface loops, surrounding the C termini of the barrel of beta-strands [Tribolo 2007]; monomer (1 * 55000, recombinant His-tagged enzyme, SDS-PAGE, 1 * 57346, mass spectrometry) [Fleury 2007]
Molecular weight in Homo sapiens: 68000 Da (SDS-PAGE) [LaMarco 1985]; 53000 Da (gel filtration, native PAGE) [Daniels 1981]; 53000 Da (1 * 53000, SDS-PAGE) [Berrin 2003]; 51900 Da (1 * 51900, SDS-PAGE) [Berrin 2002]; 53000 Da (1 * 53000, SDS-PAGE, recombinant CBG) [Berrin 2002]; 46500 Da (recombinant His-tagged enzyme, gel filtration) [Fleury 2007]; 55000 Da (1 * 55000, recombinant His-tagged enzyme, SDS-PAGE, 1 * 57346, mass spectrometry) [Fleury 2007]; 57346 Da (1 * 55000, recombinant His-tagged enzyme, SDS-PAGE, 1 * 57346, mass spectrometry) [Fleury 2007]
pH optimum in Homo sapiens: 5.7 [Maret 1983]; 5-6 [Daniels 1981]; 6.5 [Berrin 2003, Berrin 2002]; 4.9-5.3 (healthy human enzyme) [Michelin 2004]; 5.2-5.4 (Gaucher's disease enzyme) [Michelin 2004]; 5-5.4 (slight variations between wild-type and mutant enzymes, overview) [Michelin 2005]; 5.7-7 (assay at) [Fleury 2007]
pH range in Homo sapiens: 4 (less than 4% of maximal activity) [Berrin 2002]; 5-7.5 (more than 70% of maximal activity) [Berrin 2002]
Temperature optimum in Homo sapiens: 50 °C [Berrin 2003, Berrin 2002]; 37 °C (assay at) [Michelin 2004, Michelin 2005, Fleury 2007]
pI in Homo sapiens: 4.9 [Berrin 2003]; 4.9 (isoelectric focusing) [Berrin 2002]
pH stability in Homo sapiens: 10.3 (inactivation) [Michelin 2004]
Thermal stability in Homo sapiens: 50 °C [Wiseman 1982]; 50 °C (half-life: 22-24 min, 2fold enhanced stability of Gaucher disease liver enzyme compared to control liver) [Daniels 1981]; 52 °C (inactivation of both glucosidase- and galactosidase-activites) [Meisler 1975]; 37 °C (20% loss of activity after 24 h) [Berrin 2003]; 37 °C (less than 20% loss of activity after 24 h) [Berrin 2002]; 60 °C (half-life of the healthy leukocyte enzyme is 3.5 min, of the healthy fibroblast 3 min, and half-life of the Gaucher's disease enzyme from leukocyte is about 6 min, and from fibroblast 3 min, thermostability, overview) [Michelin 2004]; 60 °C (heat stability of wild-type and mutant enzymes at 60°C, overview, the wild-type enzyme is inactivated within 1 min, homozygote mutants are inactive after 2 min, heterozygotes after 2-4 min) [Michelin 2005]
Crystal structure in Homo sapiens: purified wild-type enzyme, 0.002 ml of protein solution containing 4 mg/ml protein in 20 mM MES, pH 6.0, are mixed with 0.001 ml of reservoir solution containing 0.2 M ammonium sulphate, MES buffer, pH 6.5, and 30% w/v polyethyleneglycol-monomethylether 5500, 20°C, several days, X-ray diffraction structure determination and anaylsis at 2.7 A resolution, molecular replacement method, modeling [Tribolo 2007]; purified recombinnat enzyme, hanging drop vapour diffusion method, micro-seeding, the protein crystallized in 1.6 M ammonium sulfate, 100 mM HEPES, pH 7.0, within 4 weeks, X-ray diffraction structure determination and analysis [Fleury 2007]; covalent intermediate of mutant E165P, in which glucose is bound to nucleophile E373. Structure confirms a double displacement mechanism [Noguchi 2008]
Cloning in Homo sapiens: expression in Pichia pastoris [Berrin 2003, Berrin 2002]; expression of wild-type and mutant enzymes in Pichia pastoris [Tribolo 2007]; expression of N-terminally His6-tagged cytosolic isozyme in Spodoptera frugiperda Sf9 cells using the baculovirus transfection system [Fleury 2007]
Purification in Homo sapiens: to homogeneity, chromatography steps [LaMarco 1985]; partial [Maret 1983]; to homogeneity, chromatography techniques, isoelectric focusing [Daniels 1981]; recombinant hCBG [Berrin 2003]; native CBG, cation-exchange chromatography, Octyl-Sepharose, chromatofocusing, gel filtration, recombinant CBG, Octyl-Sepharose [Berrin 2002]; native enzyme 12fold in a two-step process involving hydrophobic interaction chromatography, with an additional anion exchange chromatography step [Tribolo 2007]; recombinant N-terminally His6-tagged cytosolic isozyme from Sf9 insect cells by nickel affinity and ion exchange chromatography to homogeneity [Fleury 2007]
Names used in Homo sapiens: hCBG [Berrin 2003]; CBG [Berrin 2002, Fleury 2007]; reCBG [Berrin 2002]; the enzyme belongs to the glycosyl hydrolase family 1 [Tribolo 2007]; GBA3 [Noguchi 2008]; Klotho-related protein [Noguchi 2008]; KLrP [Noguchi 2008]; GBA (isoform) [Li 2014]; GBA2 (isoform) [Li 2014]; GBA3 (isoform) [Li 2014]

References:
[LaMarco 1985] LaMarco, K.L.; Glew, R.H. Galactosylsphingosine inhibition of the broad-specificity cytosolic beta-glucosidase of human liver (1985), Arch. Biochem. Biophys., 236, 669-676.
[Maret 1983] Maret, A.; Salvayre, R.; Negre, A.; Douste-Blazy, L. Substrate specificity of the human splenic non-specific soluble beta-glucosidase (1983), Eur. J. Biochem., 133, 283-287.
[Wiseman 1982] Wiseman, A. Fungal and other beta-D-glucosidases - their properties and applications (1982), Enzyme Microb. Technol., 4, 73-78.
[Daniels 1981] Daniels, L.B.; Coyle, P.J.; Chiao, Y.B.; Glew, R.H. Purification and characterization of a cytosolic broad specificity beta-glucosidase from human liver (1981), J. Biol. Chem., 256, 13004-13013.
[Meisler 1975] Meisler, M.H. Inhibition of human liver beta-galactosidases and beta-glucosidase by N-bromoacetyl-beta-D-galactosylamine (1975), Biochim. Biophys. Acta, 410, 347-353.
[Berrin 2003] Berrin, J.G.; Czjzek, M.; Kroon, P.A.; McLauchlan, W.R.; Puigserver, A.; Williamson, G.; Juge, N. Substrate (aglycone) specificity of human cytosolic beta-glucosidase (2003), Biochem. J., 373, 41-48.
[Berrin 2002] Berrin, J.G.; McLauchlan, W.R.; Needs, P.; Williamson, G.; Puigserver, A.; Kroon, P.A.; Juge, N. Functional expression of human liver cytosolic beta-glucosidase in Pichia pastoris. Insights into its role in the metabolism of dietary glucosides (2002), Eur. J. Biochem., 269, 249-258.
[Michelin 2004] Michelin, K.; Wajner, A.; Goulart, L.d.S.; Fachel, A.A.; Pereira, M.L.; de Mello, A.S.; Souza, F.T.; Pires, R.F.; Giugliani, R.; Coelho, J.C. Biochemical study on beta-glucosidase in individuals with Gaucher's disease and normal subjects (2004), Clin. Chim. Acta, 343, 145-153.
[Michelin 2005] Michelin, K.; Wajner, A.; Bock, H.; Fachel, A.; Rosenberg, R.; Pires, R.F.; Pereira, M.L.; Giugliani, R.; Coelho, J.C. Biochemical properties of beta-glucosidase in leukocytes from patients and obligated heterozygotes for Gaucher disease carriers (2005), Clin. Chim. Acta, 362, 101-109.
[Tribolo 2007] Tribolo, S.; Berrin, J.G.; Kroon, P.A.; Czjzek, M.; Juge, N. The crystal structure of human cytosolic beta-glucosidase unravels the substrate aglycone specificity of a family 1 glycoside hydrolase (2007), J. Mol. Biol., 370, 964-975.
[Fleury 2007] Fleury, D.; Domaingue, P.; Gillard, C.; Touitou, R.; Mollat, P. Expression, purification, characterization and crystallization of a recombinant human cytosolic beta-glucosidase produced in insect cells (2007), Protein Expr. Purif., 52, 96-103.
[Noguchi 2008] Noguchi, J.; Hayashi, Y.; Baba, Y.; Okino, N.; Kimura, M.; Ito, M.; Kakuta, Y. Crystal structure of the covalent intermediate of human cytosolic beta-glucosidase (2008), Biochem. Biophys. Res. Commun., 374, 549-552.
[Li 2014] Li, K.Y.; Jiang, J.; Witte, M.D.; Kallemeijn, W.W.; Donker-Koopman, W.E.; Boot, R.G.; Aerts, J.M.; Codee, J.D.; van der Marel, G.A.; Overkleeft, H.S. Exploring functional cyclophellitol analogues as human retaining beta-glucosidase inhibitors (2014), Org. Biomol. Chem., 12, 7786-7791.